EC 3.4.19.12: ubiquitinyl hydrolase 1 (BRENDA) (part 4 of 12)
Reaction: Thiol-dependent hydrolysis of ester, thioester, amide, peptide and isopeptide bonds formed by the C-terminal Gly of ubiquitin (a 76-residue protein attached to proteins as an intracellular targeting signal)
Function in Homo sapiens: physiological function (expression of isoform UCHL1 is elevated in osteosarcoma compared with normal bone tissue. UCHL1 expression level is correlated with tumor maximum diameter, high rate of lung metastases and short survival time. Knockdown of UCHL1 in osteosarcoma cell MG-63 inhibits cell proliferation and significantly increases cell population in the G1 phase. Cyclins promoting G1/S phase transition are reduced after UCHL1 knockdown, including cell cycle regulator cyclin D1, cyclin E1 and CDK6. Inhibition of UCHL1 in MG-63 cells dramatically induces cell apoptosis. Downregulation of UCHL1 in MG-63 significantly inhibits cell invasion. There is a positive correlation between UCHL1 expression level and the Akt and ERK phosphorylation status) [Zheng 2015]; physiological function (compared with controls, CO-poisoned patients have significantly elevated serum levels of UCH-L1 at each time point after poisoning. There are significantly higher levels of UCH-L1 in CO-poisoned patients with a lower Glasgow coma scale (GCS) score as well as in those with a poor 6-month outcome dichotomized Glasgow outcome scale (GOS)) [Pang 2014]; physiological function (RNAi-mediated knockdown of the ubiquitin hydrolase, USP22, results in 2fold increase in monoubiquitinated histone H2B, and 2fold decrease in transcriptional elongation at IRF1. USP22 depletion diminishes 3'-end cleavage/polyadenylation by 2- to 3fold. The polyadenylation factor CPSF73 is not effectively recruited, and serine 2 phosphorylation of the C-terminal domain of RNA polymerase II is also disrupted. Results suggest that ubiquitinated histone H2B helps recruit polyadenylation factors to STAT1-activated genes) [Chipumuro 2012]; physiological function (melanoma cells show a a widespread loss or reduced expression of ubiquitin C-terminal hydrolase UCHL1, which is directly correlated with promoter DNA hypermethylation. The subset of melanoma cells, which still express UCHL1, shows altered growth properties and tolerances against reactive oxygen species as compared to UCHL1-negative cells) [Wulfaenger 2013]; malfunction (gain- and loss of-function studies reveals that UCH-L1 enhances proliferation of multiple cell types) [Kabuta 2013]; malfunction (RNA interference of UCH-L1 reduces the growth of human xenograft tumors in mice) [Kabuta 2013]; physiological function (UCH-L1 physically interacts with CDK1, CDK4, and CDK5, enhancing their kinase activity) [Kabuta 2013]; physiological function (both biomarkers UCH-L1 and glial fibrillary acidic protein(GFAP) discriminate between traumatic brain injury (TBI) patients with intracranial lesions on CT scan from those without such lesions. GFAP measures are significantly more sensitive and specific than UCH-L1. The addition of UCH-L1 values marginally improved upon GFAP alone in predicting dichotomized Glasgow Outcome Scale Extended (GOS-E) at 3 months after injury) [Diaz-Arrastia 2014]
Function in Homo sapiens: physiological function (the enzyme plays a key role in angiogenesis by regulating hydrogen peroxide generated by NADPH oxidase 4) [Song 2018]; malfunction (UCH-L1 dysfunction is implicated in neurodegenerative disease) [Bishop 2016]; physiological function (the enzyme is not essential for neuronal development but it is absolutely required for the maintenance of axonal integrity) [Bishop 2016]; metabolism (UCH-L1 associates with lipid rafts as with other Parkinson's disease-associated gene products. In addition, UCH-L1 regulates lipid raft-dependent endocytosis and it is not dependent on the expression and degradation of caveolin-1 or flotillin-1. UCH-L1 regulates cell-to-cell transmission of alpha-synuclein. The study provides evidence that many Parkinson's disease-associated gene products share common signaling pathways to explain the pathogenesis of Parkinson's disease) [Kang 2018]; physiological function (UCH-L1 may play pathogenic roles in many neurodegenerative disorders such as Alzheimer's disease and Parkinson's disease) [Kang 2018]; metabolism (overexpression of ubiquitin carboxyl terminal hydrolase-L1 enhances multidrug resistance and invasion/metastasis in breast cancer by sctivating the MAPK/Erk signaling pathway) [Wang 2016]; metabolism (the enzyme de-ubiquitinates both ubiquitinyl-Smad2 and ubiquitinyl-Smad3 and up-regulates their stability. It mitigates TGFbeta-1 signaling by stabilizing Smad2/Smad3. Inhibition or down-regulation of ubiquitin carboxyl-terminal hydrolase-L5 reduces Smad2/Smad3 levels and TGFbeta-1-induces the expression of fibronectin and alpha-SMA in human lung fibroblast) [Nan 2016]; physiological function (the enzyme is essential for viral replication) [Sivakumar 2021]
Expression in Homo sapiens: up-regulated (UCHL1 is consistently up-regulated in smokers compared with nonsmokers) [Li 2010]; up-regulated (the enzyme expression is increased in lymph node metastasis associated with poor prognosis in colorectal cancer) [Ma 2010]; down-regulated (promoter hypermethylation represents a mechanism for the silencing of the UCHL1 gene expression in in renal carcinoma cells as a concept of an epigenetic control for the expression of UCHL1 during disease progression. Restoration of UCHL1 expression in renal carcinoma cells by treatment with DAC, overview) [Seliger 2009a]; up-regulated (2'-deoxy-5-azacytidine, DAC, induces UCHL1 expression in renal carcinoma cell lines linked to the demethylation degree of the UCHL1 promoter DNA. Restoration of UCHL1 expression in renal carcinoma cells by treatment with DAC, overview) [Seliger 2009a]; down-regulated (aberrant expression of UCHL1/PGP 9.5 in Schwann cells after nerve transection and even in fibroblasts after skin wounds) [Day 2010]; ubiquitin C-terminal hydrolase UCH-L3 is upregulated in normal or non-metastatic prostate cancer cells and is downregulated in metastatic prostate cancer cell lines [Song 2014]; up-regulated (expression of isoform UCHL1 is elevated in osteosarcoma) [Zheng 2015]
Localisation in Homo sapiens: soluble [Choi 2004]; endosome (associated to) [McCullough 2004]; cytosol [Sakurai 2006, Kang 2018]; cytoplasm (UCHL-1 in the cytoplasm of neurons in the cerebral cortex and medulla oblongata in control and diseased brains) [Barrachina 2006]; cytoplasm [Takami 2007, Bifsha 2007, Meray 2007, Weber 2009]; nucleus [Takami 2007, Meray 2007]; perinucleus [Meray 2007]; proteasome [Yao 2006]; cell membrane (undifferentiated podocytes exhibit strong UCH-L1 expression at the cell membrane along leading edges) [Meyer-Schwesinger 2009]; cytoplasm (undifferentiated podocytes exhibit strong UCH-L1 expression in cytoplasm) [Meyer-Schwesinger 2009]; cytoplasm (only Bap1, no presence of HCF-1) [Misaghi 2009]; nucleus (HCF-1 and Bap1 are similarly distributed throughout the nucleoplasm. HCF-1 interacts with Bap1 through its beta-propeller domain) [Misaghi 2009]; nucleus (Uch37 is associated with the human Ino80 chromatin-remodeling complex. In the Ino80 chromatin-remodeling complex, Uch37 is held in an inactive state) [Yao 2008]; membrane (UCH-L1 is membrane-associated and co-localizes with the ribosomal subunit RPS6 and the ER retention signal KDEL. UCH-L1 is partially co-localized to the site of CFTR protein synthesis) [Henderson 2010]; endoplasmic reticulum membrane (membrane associated form UCH-L1M, C-terminal farnesylation promotes the association of UCH-L1 with the membrane) [Liu 2009b]; membrane (membrane associated form UCH-L1M, C-terminal farnesylation promotes the association of UCH-L1 with cellular membranes, including the endoplasmic reticulum) [Liu 2009b]; UCH-L1 exists in a membrane-associated form, UCH-L1M, in addition to the commonly studied soluble form [Liu 2009b]; plasma membrane (the membrane-associated UCH-L1M form is associated with the plasma membrane of oocytes, C-terminal farnesylation promotes the association of UCH-L1 with the membrane) [Liu 2009b]; soluble (soluble UCH-L1 form, UCH-L1S) [Liu 2009b]; cytoplasm (major enzyme portion of UCHL1/PGP 9.5) [Day 2010]; membrane (minor enzyme portion of UCHL1/PGP 9.5, tightly bound) [Day 2010]; isoform UCHL1 is differently processed in neurons compared with clonal cell lines and farnesylation does not account for the membrane association in neurons [Bishop 2014]; cytoplasm (UCH-L1 exhibits strong, uniform cytoplasmic staining in neurons throughout the brain) [Bishop 2016]
Source tissue in Homo sapiens: brain (accounts for about 2% of soluble protein in brain) [Wilkinson 1998]; brain (UCH-L1) [Johnston 1997]; hematopoietic cell (UCH-L3) [Johnston 1997]; brain [Lowe 1990, Larsen 1996, Son 2003, Naito 2006, Sakurai 2006, Manago 2005, Barrachina 2006, Takami 2007, Lansbury 2006, Kabuta 2008, Yu 2008, Boudreaux 2010]; erythrocyte [Moskovitz 1994, Pickart 1985, Falquet 1995]; neuron (isozyme L1) [Larsen 1996, Nishikawa 2003]; thymus (isozyme L3) [Larsen 1996]; C33A cell (human cervical carcinoma cell line) [Naviglio 1998]; fibroblast (accumulated upon growth stimulation of starved human fibroblasts) [Naviglio 1998]; U2-OS cell (human osteosarcoma cell line) [Naviglio 1998]; WI-38 cell (human fibroblast cell line) [Naviglio 1998]; brain (usp21 gene expression) [Gong 2000]; heart (usp21 gene expression, high content) [Gong 2000]; kidney (usp21 gene expression) [Gong 2000]; liver (usp21 gene expression) [Gong 2000]; pancreas (usp21 gene expression, high content) [Gong 2000]; placenta (usp21 gene expression) [Gong 2000]; skeletal muscle (usp21 gene expression) [Gong 2000]; brain (isozymes ISOT-S and ISOT-L) [Gabriel 2002]; erythrocyte (native isozyme ISOT-S) [Gabriel 2002]; brain (isozyme L1, adult) [Nishikawa 2003]; neuron [Naito 2006, Manago 2005, Barrachina 2006, Solano 2000, Carmine Belin 2007, Weber 2009, Lewis 2010]; H358 cell (non-small cell lung cancer cell line) [Liu 2003]; no expression of UCH-L1 in healthy lung tissue [Liu 2003]; NCI-H1299 cell (lung cancer cell line) [Liu 2003]; NCI-H1299 cell (non-small cell lung cancer cell line) [Liu 2003]; brain (frontal cortex of healthy, Alzheimer's disease, and Parkinson's disease brains, 3 isozymes of UCH-L1, UCH-L1 is down-regulated in Alzheimer's diesease and Parkinson's disease brains) [Choi 2004]; brain (oxidative modifications and down-regulation of ubiquitin carboxyl-terminal hydrolase L1 associated with idiopathic Parkinsons and Alzheimers diseases) [Choi 2004]; proteomic analysis [Choi 2004]; neurofibrillary tangle (associated to) [Choi 2004]; HeLa cell [McCullough 2004, Chipumuro 2012]; brain (frontal cortex) [Barrachina 2006]; cerebral cortex [Barrachina 2006]; cerebral cortex (down-regulation of UCHL-1 mRNA and protein in dementia with Lewy bodies, either in pure forms not associated with Alzheimer disease, and in common forms, with accompanying Alzheimer disease changes, but not in Parkinson disease. UCHL-3 expression reduced in Parkinson disease and dementia with Lewy bodies) [Barrachina 2006]
Source tissue in Homo sapiens: medulla oblongata [Barrachina 2006]; medulla oblongata (UCHL-1 mRNA and protein expressions reduced in Parkinson disease) [Barrachina 2006]; substantia nigra (UCHL-1 protein reduced in cases with Lewy body pathology) [Barrachina 2006]; brain (specific for) [Das 2006]; the enzyme is absent in tissues other than brain [Das 2006]; brain (predominantly neuronal, uniformly expressed throughout brain) [Solano 2000]; NT2/D1 cell [Shen 2006]; NT2/D1 cell (down regulation of UCHL1 is detected immediately after oxygen-glucose deprivation treatment and its expression is subsequently restored and increased 6 h after oxygen-glucose deprivation treatment as well as during reoxygenation. A lower level of UCHL1 is detected only in apoptotic cells with severe loss of mitochondrial membrane potential. Down-regulation of endogenous UCHL1 by antisense cDNA in mouse N2a neuroblastoma cells increased the cellยs sensitivity to oxygen-glucose deprivation. This down-regulation of endogenous UCHL1 leads to the accumulation of p27, suggesting that UCHL1 is an essential gene to maintain cell homeostasis under normal growth and oxidative stress conditions) [Shen 2006]; cerebral white matter (prefrontal. UCH L1 is 1.1-1.2fold decreased in alcoholics) [Alexander-Kaufman 2006]; aortic endothelial cell (mRNA and protein expression, expressed in endothelial cells in atherosclerotic lesions from human carotid arteries) [Takami 2007]; aortic smooth muscle (mRNA and protein expression) [Takami 2007]; vasculature [Takami 2007]; vascular smooth muscle cell (mRNA and protein expression, expressed in vascular smooth muscle cells in atherosclerotic lesions from human carotid arteries) [Takami 2007]; UCHL1 is downregulated in the frontal cortex of frontotemporal dementia and parkinsonism linked to chromosome 17 [Schweitzer 2006]; UCHL1 is consistently up-regulated in airway epithelium of smokers compared with nonsmokers. UCHL1 expression is evident only in neuroendocrine cells of the airway epithelium in nonsmokers, whereas it is expressed in neuroendocrine cells and in ciliated epithelial cells in smokers [Carolan 2006]; breast (mRNA expression levels in normal breast tissue are not significantly different between premenopausal and postmenopausal women for both UCH-L1 and UCH-L3) [Miyoshi 2006]; breast cancer cell (UCH-L3 mRNA level is significantly upregulated and UHCL1 mRNA level also show a non-significant increase in breast cancer tissue compared to adjacent normal breast tissue. Both UCH-L1 and UCH-L3 mRNA levels are significantly higher in high histological grade tumors than in low histological grade tumors. UCH-L1 mRNA level in tumors is approximately 10 times higher than that of UCH-L3) [Miyoshi 2006]
Source tissue in Homo sapiens: skin fibroblast (level of UCH-L1 mRNA is significantly reduced in fibroblasts of patients affected with lysosomal storage disorders) [Bifsha 2007]; brain (highly expressed. UCH-L1 expression and protein level are downregulated in the brain of patients with Alzheimer´s disease) [Gong 2007]; lewy body (present in patients with sporadic Parkinson´s disease) [Gong 2007]; neurofibrillary tangle (present in patients with Alzheimer´s disease) [Gong 2007]; SH-SY5Y cell [Toda 2007]; carcinoma cell (UCHL3 and UCH37 are upregulated in the majority of tumor tissues compared to the adjacent normal tissues. UCH-L1 activity is lower in a significant proportion of the tumors but to a less extent in advanced tumors) [Rolen 2006]; cervical cancer cell line (in accordance with the relatively low UCH-L1 activity in tumor biopsies, UCH-L1 is detected only in one out of eight cervical carcinoma lines) [Rolen 2006]; keratinocyte (only UCH-L3 is clearly identified in primary keratinocytes. UCH-L1 and UCH-L3 activity is upregulated following HPV E6/E7 immortalization of keratinocytes) [Rolen 2006]; the human papilloma virus-negative C33A cell line is the only cell line lacking detectable UCH-L3 activity [Rolen 2006]; bone marrow [Yao 2006, Yu 2008]; is highly abundant in the PA700 complex [Yao 2006]; HMVEC cells from newborn foreskins [Ha 2006]; four UCH-L1 isoforms in SN12C clones [Tanaka 2008]; breast [Yu 2008]; colon [Yu 2008]; esophagus [Yu 2008]; heart [Yu 2008]; Hep-G2 cell (UCHL1 expression is low, which is well correlated with its promoter methylation status) [Yu 2008]; Huh-7 cell (UCHL1 expression is low, which is well correlated with its promoter methylation status) [Yu 2008]; kidney [Yu 2008, Day 2010]; larynx [Yu 2008]; liver [Yu 2008, Setsuie 2009]; lung [Yu 2008]; lymph node [Yu 2008]; present in HuH-4 cells. Cancer cell lines HCT-116, EC-109, Hep-3B, HuH-1, HuH-6, Mahlavu, SNU-387 and SNU-449 have silenced UCHL1, which is well correlated with its promoter methylation status [Yu 2008]; ovary [Yu 2008]; pancreas [Yu 2008]; placenta [Yu 2008]; PLC-PRF-5 cell (UCHL1 expression is low, which is well correlated with its promoter methylation status) [Yu 2008]; prostate [Yu 2008]; rectum [Yu 2008]; skeletal muscle [Yu 2008]; SNU-398 cell [Yu 2008]; SNU-423 cell (UCHL1 expression is low, which is well correlated with its promoter methylation status) [Yu 2008]; SNU-475 cell [Yu 2008]; spleen [Yu 2008]; stomach [Yu 2008]; testis [Yu 2008, Day 2010]
Source tissue in Homo sapiens: trachea [Yu 2008]; HUVEC cell [Enesa 2008, Song 2018]; B-lymphocyte [Rolen 2009]; Burkitt lymphoma cell (UCH-L1 is highly expressed) [Rolen 2009]; normal kidneys express no UCH-L1 and little ubiquitin. Decrease of expression with differentiation. Minimal change glomerulonephritis demonstrates minimal UCH-L1 and ubiquitin expression with intact alpha-actinin-4 but internalized nephrin. Glomerular kidney diseases typically not associated with foot process effacement (SLE class IV, ANCA+ necrotizing GN, amyloidosis, IgA nephritis) express intermediate to no UCH-L1 and ubiquitin [Meyer-Schwesinger 2009]; podocyte (expresses UCH-L1 and expression correlates with the differentiation status. In the cortex of normal biopsies, UCH-L1 is predominantly expressed in distal tubules, macula densa, and nerve fibres. A subset of human glomerulopathies associated with podocyte foot process effacement (membranous nephropathy, SLE class V, FSGS) de novo express UCH-L1 in podocyte cell bodies, nuclei, and processes) [Meyer-Schwesinger 2009]; UCH-L1 is highly expressed in H157 cells, having high invasive potential. In Akt-negative mutants, overexpression of UCH-L1 does not affect the invasion and migration capability of H157 cells [Kim 2009]; UCH-L1 levels are high in various types of malignancies: acute lymphoblastic leukemia, non-small cell lung cancer, neuroblastoma, pancreatic, prostate, medullary thyroid, esophageal, colorectal and renal carcinomas [Fang 2010]; uterine cervix (UCH37 activity is up-regulated in cervical carcinoma biopsies as well as cell lines, while UCH-L1 activity is lower in cervical carcinomas) [Fang 2010]; neuron (neuron-specific UCH-L1) [Andersson 2009]; neuroendocrine cell (UCHL1 is neuroendocrine cell-specific. Neuroendocrine gene expression in the large and small airway epithelium, UCHL1 is overexpressed in over 50% of lung cancers, overview) [Li 2010]; lymphocyte [Wu 2010]; brain (UCH-L1 forms 1-5% of total brain protein) [Papa 2010]; cerebrospinal fluid (UCH-L1 levels are specifically increased in cerebrospinal fluid in case of traumatic brain damage, quantitative determination in different samples, overview) [Papa 2010]; UCH-L1 is enriched in the central nervous system [Papa 2010]; neuron (UCH-L1 is present in almost all neurons) [Papa 2010]; IB3-1 cell (a bronchial epithelial cell line, the cells show increased UCH-L1 expression, overview) [Henderson 2010]; the deubiquitinating enzyme, ubiquitin C-terminal hydrolase-L1, is highly expressed in cystic fibrosis airway epithelial cells in vitro and in vivo [Henderson 2010]

References:
[Wilkinson 1998] Wilkinson, K.D. Ubiquitin C-terminal hydroase (1998), Handbook of proteolytic enzymes (Barrett, A. J. , Rawlings, N. D. , Woessner, J. F. , eds. ) Academic Press, , 660-663.
[Johnston 1997] Johnston, S.C.; Larsen, C.N.; Cook, W.J.; Wilkinson, K.D.; Hill, C.P. Crystal structure of a deubiquitinating enzyme (human UCH-L3) at 1.8 A resolution (1997), EMBO J., 16, 3787-3796.
[Lowe 1990] Lowe, J.; McDermott, H.; Landon, M.; Mayer, R.J.; Wilkinson, K.D. Ubiquitin carboxyl-terminal hydrolase (PGP9.5) is selectively present in ubiquitinated inclusion bodies characteristic of human neurodegenerative diseases (1990), J. Pathol., 161, 153-160.
[Moskovitz 1994] Moskovitz, J. Characterization of the 30-kDa enzyme from red blood cells that cleaves ubiquitin-protein conjugates (1994), Biochem. Biophys. Res. Commun., 205, 354-360.
[Pickart 1985] Pickart, C.M.; Rose, I.A. Ubiquitin carboxyl-terminal hydrolase acts on ubiquitin carboxyl-terminal amides (1985), J. Biol. Chem., 260, 7903-7910.
[Larsen 1996] Larsen, C.N.; Price, J.S.; Wilkinson, K.D. Substrate binding and catalysis by ubiquitin C-terminal hydrolases: identification of two active site residues (1996), Biochemistry, 35, 6735-6744.
[Falquet 1995] Falquet, L.; Paquet, N.; Frutiger, S.; Hughes, G.J.; Hoang-Van, K.; Jaton, J.C. A human de-ubiquitinating enzyme with both isopeptidase and peptidase activities in vitro (1995), FEBS Lett., 359, 73-77.
[Naviglio 1998] Naviglio, S.; Mattecucci, C.; Matoskova, B.; Nagase, T.; Nomura, N.; Di Fiore, P.P.; Draetta, G.F. UBPY: a growth-regulated human ubiquitin isopeptidase (1998), EMBO J., 17, 3241-3250.
[Gong 2000] Gong, L.; Kamitani, T.; Millas, S.; Yeh, E.T. Identification of a novel isopeptidase with dual specificity for ubiquitin- and NEDD8-conjugated proteins (2000), J. Biol. Chem., 275, 14212-14216.
[Gabriel 2002] Gabriel, J.M.; Lacombe, T.; Carobbio, S.; Paquet, N.; Bisig, R.; Cox, J.A.; Jaton, J.C. Zinc is required for the catalytic activity of the human deubiquitinating isopeptidase T (2002), Biochemistry, 41, 13755-13766.
[Nishikawa 2003] Nishikawa, K.; Li, H.; Kawamura, R.; Osaka, H.; Wang, Y.L.; Hara, Y.; Hirokawa, T.; Manago, Y.; Amano, T.; Noda, M.; Aoki, S.; Wada, K. Alterations of structure and hydrolase activity of parkinsonism-associated human ubiquitin carboxyl-terminal hydrolase L1 variants (2003), Biochem. Biophys. Res. Commun., 304, 176-183.
[Son 2003] Son, O.L.; Kim, H.T.; Ji, M.H.; Yoo, K.W.; Rhee, M.; Kim, C.H. Cloning and expression analysis of a Parkinson's disease gene, uch-L1, and its promoter in zebrafish (2003), Biochem. Biophys. Res. Commun., 312, 601-607.
[Naito 2006] Naito, S.; Mochizuki, H.; Yasuda, T.; Mizuno, Y.; Furusaka, M.; Ikeda, S.; Adachi, T.; Shimizu, H.M.; Suzuki, J.; Fujiwara, S.; Okada, T.; Nishikawa, K.; Aoki, S.; Wada, K. Characterization of multimetric variants of ubiquitin carboxyl-terminal hydrolase L1 in water by small-angle neutron scattering (2006), Biochem. Biophys. Res. Commun., 339, 717-725.
[Liu 2003] Liu, Y.; Lashuel, H.A.; Choi, S.; Xing, X.; Case, A.; Ni, J.; Yeh, L.A.; Cuny, G.D.; Stein, R.L.; Lansbury, P.T., Jr. Discovery of inhibitors that elucidate the role of UCH-L1 activity in the H1299 lung cancer cell line (2003), Chem. Biol., 10, 837-846.
[Choi 2004] Choi, J.; Levey, A.I.; Weintraub, S.T.; Rees, H.D.; Gearing, M.; Chin, L.S.; Li, L. Oxidative modifications and down-regulation of ubiquitin carboxyl-terminal hydrolase L1 associated with idiopathic Parkinson's and Alzheimer's diseases (2004), J. Biol. Chem., 279, 13256-13264.
[McCullough 2004] McCullough, J.; Clague, M.J.; Urbe, S. AMSH is an endosome-associated ubiquitin isopeptidase (2004), J. Cell Biol., 166, 487-492.
[Sakurai 2006] Sakurai, M.; Ayukawa, K.; Setsuie, R.; Nishikawa, K.; Hara, Y.; Ohashi, H.; Nishimoto, M.; Abe, T.; Kudo, Y.; Sekiguchi, M.; Sato, Y.; Aoki, S.; Noda, M.; Wada, K. Ubiquitin C-terminal hydrolase L1 regulates the morphology of neural progenitor cells and modulates their differentiation (2006), J. Cell Sci., 119, 162-171.
[Manago 2005] Manago, Y.; Kanahori, Y.; Shimada, A.; Sato, A.; Amano, T.; Sato-Sano, Y.; Setsuie, R.; Sakurai, M.; Aoki, S.; Wang, Y.L.; Osaka, H.; Wada, K.; Noda, M. Potentiation of ATP-induced currents due to the activation of P2X receptors by ubiquitin carboxy-terminal hydrolase L1 (2005), J. Neurochem., 92, 1061-1072.
[Barrachina 2006] Barrachina, M.; Castano, E.; Dalfo, E.; Maes, T.; Buesa, C.; Ferrer, I. Reduced ubiquitin C-terminal hydrolase-1 expression levels in dementia with Lewy bodies (2006), Neurobiol. Dis., 22, 265-273.
[Das 2006] Das, C.; Hoang, Q.Q.; Kreinbring, C.A.; Luchansky, S.J.; Meray, R.K.; Ray, S.S.; Lansbury, P.T.; Ringe, D.; Petsko, G.A. Structural basis for conformational plasticity of the Parkinson's disease-associated ubiquitin hydrolase UCH-L1 (2006), Proc. Natl. Acad. Sci. USA, 103, 4675-4680.
[Solano 2000] Solano, S.M.; Miller, D.W.; Augood, S.J.; Young, A.B.; Penney, J.B. Expression of alpha-synuclein, parkin, and ubiquitin carboxy-terminal hydrolase L1 mRNA in human brain: genes associated with familial Parkinsons disease (2000), Ann. Neurol., 47, 201-210.
[Shen 2006] Shen, H.; Sikorska, M.; Leblanc, J.; Walker, P.R.; Liu, Q.Y. Oxidative stress regulated expression of ubiquitin carboxyl-terminal hydrolase-L1: role in cell survival (2006), Apoptosis, 11, 1049-1059.
[Alexander-Kaufman 2006] Alexander-Kaufman, K.; James, G.; Sheedy, D.; Harper, C.; Matsumoto, I. Differential protein expression in the prefrontal white matter of human alcoholics: a proteomics study (2006), Mol. Psychiatry, 11, 56-65.
[Takami 2007] Takami, Y.; Nakagami, H.; Morishita, R.; Katsuya, T.; Cui, T.X.; Ichikawa, T.; Saito, Y.; Hayashi, H.; Kikuchi, Y.; Nishikawa, T.; Baba, Y.; Yasuda, O.; Rakugi, H.; Ogihara, T.; Kaneda, Y. Ubiquitin carboxyl-terminal hydrolase L1, a novel deubiquitinating enzyme in the vasculature, attenuates NF-kappaB activation (2007), Arterioscler. Thromb. Vasc. Biol., 27, 2184-2190.
[Schweitzer 2006] Schweitzer, K.; Decker, E.; Zhu, L.; Miller, R.E.; Mirra, S.S.; Spina, S.; Ghetti, B.; Wang, M.; Murrell, J. Aberrantly regulated proteins in frontotemporal dementia (2006), Biochem. Biophys. Res. Commun., 348, 465-472.
[Carolan 2006] Carolan, B.J.; Heguy, A.; Harvey, B.G.; Leopold, P.L.; Ferris, B.; Crystal, R.G. Up-regulation of expression of the ubiquitin carboxyl-terminal hydrolase L1 gene in human airway epithelium of cigarette smokers (2006), Cancer Res., 66, 10729-10740.
[Miyoshi 2006] Miyoshi, Y.; Nakayama, S.; Torikoshi, Y.; Tanaka, S.; Ishihara, H.; Taguchi, T.; Tamaki, Y.; Noguchi, S. High expression of ubiquitin carboxy-terminal hydrolase-L1 and -L3 mRNA predicts early recurrence in patients with invasive breast cancer (2006), Cancer Sci., 97, 523-529.
[Lansbury 2006] Lansbury, P.T. Improving synaptic function in a mouse model of AD (2006), Cell, 126, 655-657.
[Bifsha 2007] Bifsha, P.; Landry, K.; Ashmarina, L.; Durand, S.; Seyrantepe, V.; Trudel, S.; Quiniou, C.; Chemtob, S.; Xu, Y.; Gravel, R.A.; Sladek, R.; Pshezhetsky, A.V. Altered gene expression in cells from patients with lysosomal storage disorders suggests impairment of the ubiquitin pathway (2007), Cell Death Differ., 14, 511-523.
[Gong 2007] Gong, B.; Leznik, E. The role of ubiquitin C-terminal hydrolase L1 in neurodegenerative disorders (2007), Drug News Perspect., 20, 365-370.
[Kabuta 2008] Kabuta, T.; Setsuie, R.; Mitsui, T.; Kinugawa, A.; Sakurai, M.; Aoki, S.; Uchida, K.; Wada, K. Aberrant molecular properties shared by familial Parkinsons disease-associated mutant UCH-L1 and carbonyl-modified UCH-L1 (2008), Hum. Mol. Genet., 17, 1482-1496.
[Meray 2007] Meray, R.K.; Lansbury, P.T. Reversible monoubiquitination regulates the Parkinson disease-associated ubiquitin hydrolase UCH-L1 (2007), J. Biol. Chem., 282, 10567-10575.
[Toda 2007] Toda, T.; Nakamura, M.; Morisawa, H.; Hirota, M. Proteomic identification of oxidative-stress-reporting biomarkers differentially secreted from human neuroblastoma SH-SY5Y cells (2007), J. Electrophor., 51, 21-26.
[Rolen 2006] Rolen, U.; Kobzeva, V.; Gasparjan, N.; Ovaa, H.; Winberg, G.; Kisseljov, F.; Masucci, M.G. Activity profiling of deubiquitinating enzymes in cervical carcinoma biopsies and cell lines (2006), Mol. Carcinog., 45, 260-269.
[Yao 2006] Yao, T.; Song, L.; Xu, W.; DeMartino, G.N.; Florens, L.; Swanson, S.K.; Washburn, M.P.; Conaway, R.C.; Conaway, J.W.; Cohen, R.E. Proteasome recruitment and activation of the Uch37 deubiquitinating enzyme by Adrm1 (2006), Nat. Cell Biol., 8, 994-1002.
[Carmine Belin 2007] Carmine Belin, A.; Westerlund, M.; Bergman, O.; Nissbrandt, H.; Lind, C.; Sydow, O.; Galter, D. S18Y in ubiquitin carboxy-terminal hydrolase L1 (UCH-L1) associated with decreased risk of Parkinsons disease in Sweden (2007), Parkinsonism Relat. Disord., 13, 295-298.
[Ha 2006] Ha, M.K.; Soo Cho, J.; Baik, O.R.; Lee, K.H.; Koo, H.S.; Chung, K.Y. Caenorhabditis elegans as a screening tool for the endothelial cell-derived putative aging-related proteins detected by proteomic analysis (2006), Proteomics, 6, 3339-3351.
[Tanaka 2008] Tanaka, T.; Kuramitsu, Y.; Fujimoto, M.; Naito, S.; Oka, M.; Nakamura, K. Downregulation of two isoforms of ubiquitin carboxyl-terminal hydrolase isozyme L1 correlates with high metastatic potentials of human SN12C renal cell carcinoma cell clones (2008), Electrophoresis, 29, 2651-2659.
[Yu 2008] Yu, J.; Tao, Q.; Cheung, K.F.; Jin, H.; Poon, F.F.; Wang, X.; Li, H.; Cheng, Y.Y.; Roecken, C.; Ebert, M.P.; Chan, A.T.; Sung, J.J. Epigenetic identification of ubiquitin carboxyl-terminal hydrolase L1 as a functional tumor suppressor and biomarker for hepatocellular carcinoma and other digestive tumors (2008), Hepatology, 48, 508-518.
[Enesa 2008] Enesa, K.; Zakkar, M.; Chaudhury, H.; Luong, l.e..A.; Rawlinson, L.; Mason, J.C.; Haskard, D.O.; Dean, J.L.; Evans, P.C. NF-kappaB suppression by the deubiquitinating enzyme Cezanne: a novel negative feedback loop in pro-inflammatory signaling (2008), J. Biol. Chem., 283, 7036-7045.
[Rolen 2009] Rolen, U.; Freda, E.; Xie, J.; Pfirmann, T.; Frisan, T.; Masucci, M.G. The Ubiquitin C-terminal Hydrolase UCH-L1 regulates B-cell proliferation and integrin activation (2009), J. Cell. Mol. Med., 13, 1666-1678.
[Meyer-Schwesinger 2009] Meyer-Schwesinger, C.; Meyer, T.N.; Muenster, S.; Klug, P.; Saleem, M.; Helmchen, U.; Stahl, R.A. A new role for the neuronal ubiquitin C-terminal hydrolase-L1 (UCH-L1) in podocyte process formation and podocyte injury in human glomerulopathies (2009), J. Pathol., 217, 452-464.
[Misaghi 2009] Misaghi, S.; Ottosen, S.; Izrael-Tomasevic, A.; Arnott, D.; Lamkanfi, M.; Lee, J.; Liu, J.; ORourke, K.; Dixit, V.M.; Wilson, A.C. Association of C-terminal ubiquitin hydrolase BAP1 with cell cycle regulator HCF-1 (2009), Mol. Cell. Biol., 29, 2181-2192.
[Yao 2008] Yao, T.; Song, L.; Jin, J.; Cai, Y.; Takahashi, H.; Swanson, S.K.; Washburn, M.P.; Florens, L.; Conaway, R.C.; Cohen, R.E.; Conaway, J.W. Distinct modes of regulation of the Uch37 deubiquitinating enzyme in the proteasome and in the Ino80 chromatin-remodeling complex (2008), Mol. Cell, 31, 909-917.
[Setsuie 2009] Setsuie, R.; Sakurai, M.; Sakaguchi, Y.; Wada, K. Ubiquitin dimers control the hydrolase activity of UCH-L3 (2009), Neurochem. Int., 54, 314-321.
[Kim 2009] Kim, H.J.; Kim, Y.M.; Lim, S.; Nam, Y.K.; Jeong, J.; Kim, H.J.; Lee, K.J. Ubiquitin C-terminal hydrolase-L1 is a key regulator of tumor cell invasion and metastasis (2009), Oncogene, 28, 117-127.
[Fang 2010] Fang, Y.; Fu, D.; Shen, X.Z. The potential role of ubiquitin C-terminal hydrolases in oncogenesis (2010), Biochim. Biophys. Acta, 1806, 1-6.
[Andersson 2009] Andersson, F.I.; Jackson, S.E.; Hsu, S.T. Backbone assignments of the 26 kDa neuron-specific ubiquitin carboxyl-terminal hydrolase L1 (UCH-L1) (2009), Biomol. NMR Assign., 4, 41-43.
[Weber 2009] Weber, B.; Schaper, C.; Wang, Y.; Scholz, J.; Bein, B. Interaction of the ubiquitin carboxyl terminal esterase L1 with alpha(2)-adrenergic receptors inhibits agonist-mediated p44/42 MAP kinase activation (2009), Cell. Signal., 21, 1513-1521.
[Li 2010] Li, L.; Tao, Q.; Jin, H.; van Hasselt, A.; Poon, F.F.; Wang, X.; Zeng, M.S.; Jia, W.H.; Zeng, Y.X.; Chan, A.T.; Cao, Y. The tumor suppressor UCHL1 forms a complex with p53/MDM2/ARF to promote p53 signaling and is frequently silenced in nasopharyngeal carcinoma (2010), Clin. Cancer Res., 16, 2949-2958.
[Wu 2010] Wu, Y.R.; Chen, C.M.; Chen, Y.C.; Chao, C.Y.; Ro, L.S.; Fung, H.C.; Hsiao, Y.C.; Hu, F.J.; Lee-Chen, G.J. Ubiquitin specific proteases USP24 and USP40 and ubiquitin thiolesterase UCHL1 polymorphisms have synergic effect on the risk of Parkinsons disease among Taiwanese (2010), Clin. Chim. Acta, 411, 955-958.
[Papa 2010] Papa, L.; Akinyi, L.; Liu, M.C.; Pineda, J.A.; Tepas, J.J.; Oli, M.W.; Zheng, W.; Robinson, G.; Robicsek, S.A.; Gabrielli, A.; Heaton, S.C.; Hannay, H.J.; Demery, J.A.; Brophy, G.M.; Layon, J.; Robertson, C.S.; Hayes, R.L.; Wang, K.K. Ubiquitin C-terminal hydrolase is a novel biomarker in humans for severe traumatic brain injury (2010), Crit. Care Med., 38, 138-144.
[Henderson 2010] Henderson, M.J.; Vij, N.; Zeitlin, P.L. Ubiquitin C-terminal hydrolase-L1 protects cystic fibrosis transmembrane conductance regulator from early stages of proteasomal degradation (2010), J. Biol. Chem., 285, 11314-11325.
[Ma 2010] Ma, Y.; Zhao, M.; Zhong, J.; Shi, L.; Luo, Q.; Liu, J.; Wang, J.; Yuan, X.; Huang, C. Proteomic profiling of proteins associated with lymph node metastasis in colorectal cancer (2010), J. Cell. Biochem., 110, 1512-1519.
[Lewis 2010] Lewis, S.B.; Wolper, R.; Chi, Y.Y.; Miralia, L.; Wang, Y.; Yang, C.; Shaw, G. Identification and preliminary characterization of ubiquitin C terminal hydrolase 1 (UCHL1) as a biomarker of neuronal loss in aneurysmal subarachnoid hemorrhage (2010), J. Neurosci. Res., 88, 1475-1484.
[Seliger 2009a] Seliger, B.; Handke, D.; Schabel, E.; Bukur, J.; Lichtenfels, R.; Dammann, R. Epigenetic control of the ubiquitin carboxyl terminal hydrolase 1 in renal cell carcinoma (2009), J. Transl. Med., 7, 90.
[Liu 2009b] Liu, Z.; Meray, R.K.; Grammatopoulos, T.N.; Fredenburg, R.A.; Cookson, M.R.; Liu, Y.; Logan, T.; Lansbury, P.T. Membrane-associated farnesylated UCH-L1 promotes alpha-synuclein neurotoxicity and is a therapeutic target for Parkinsons disease (2009), Proc. Natl. Acad. Sci. USA, 106, 4635-4640.
[Boudreaux 2010] Boudreaux, D.A.; Maiti, T.K.; Davies, C.W.; Das, C. Ubiquitin vinyl methyl ester binding orients the misaligned active site of the ubiquitin hydrolase UCHL1 into productive conformation (2010), Proc. Natl. Acad. Sci. USA, 107, 9117-9122.
[Day 2010] Day, I.N.; Thompson, R.J. UCHL1 (PGP 9.5): neuronal biomarker and ubiquitin system protein (2010), Prog. Neurobiol., 90, 327-362.
[Song 2014] Song, H.M.; Lee, J.E.; Kim, J.H. Ubiquitin C-terminal hydrolase-L3 regulates EMT process and cancer metastasis in prostate cell lines (2014), Biochem. Biophys. Res. Commun., 452, 722-727.
[Zheng 2015] Zheng, S.; Qiao, G.; Min, D.; Zhang, Z.; Lin, F.; Yang, Q.; Feng, T.; Tang, L.; Sun, Y.; Zhao, H.; Li, H.; Yu, W.; Yang, Y.; Shen, Z.; Yao, Y. Heterogeneous expression and biological function of ubiquitin carboxy-terminal hydrolase-L1 in osteosarcoma (2015), Cancer Lett., 359, 36-46.
[Pang 2014] Pang, L.; Wu, Y.; Dong, N.; Xu, D.H.; Wang, D.W.; Wang, Z.H.; Li, X.L.; Bian, M.; Zhao, H.J.; Liu, X.L.; Zhang, N. Elevated serum ubiquitin C-terminal hydrolase-L1 levels in patients with carbon monoxide poisoning (2014), Clin. Biochem., 47, 72-76.
[Chipumuro 2012] Chipumuro, E.; Henriksen, M. The ubiquitin hydrolase USP22 contributes to 3'-end processing of JAK-STAT-inducible genes (2012), FASEB J., 26, 842-854.
[Wulfaenger 2013] Wulfaenger, J.; Biehl, K.; Tetzner, A.; Wild, P.; Ikenberg, K.; Meyer, S.; Seliger, B. Heterogeneous expression and functional relevance of the ubiquitin carboxyl-terminal hydrolase L1 in melanoma (2013), Int. J. Cancer, 133, 2522-2532.
[Kabuta 2013] Kabuta, T.; Mitsui, T.; Takahashi, M.; Fujiwara, Y.; Kabuta, C.; Konya, C.; Tsuchiya, Y.; Hatanaka, Y.; Uchida, K.; Hohjoh, H.; Wada, K. Ubiquitin C-terminal hydrolase L1 (UCH-L1) acts as a novel potentiator of cyclin-dependent kinases to enhance cell proliferation independently of its hydrolase activity (2013), J. Biol. Chem., 288, 12615-12626.
[Bishop 2014] Bishop, P.; Rubin, P.; Thomson, A.R.; Rocca, D.; Henley, J.M. The ubiquitin C-terminal hydrolase L1 (UCH-L1) C terminus plays a key role in protein stability, but its farnesylation is not required for membrane association in primary neurons (2014), J. Biol. Chem., 289, 36140-36149.
[Diaz-Arrastia 2014] Diaz-Arrastia, R.; Wang, K.K.; Papa, L.; Sorani, M.D.; Yue, J.K.; Puccio, A.M.; McMahon, P.J.; Inoue, T.; Yuh, E.L.; Lingsma, H.F.; Maas, A.I.; Valadka, A.B.; Okonkwo, D.O.; Manley, G.T.; Manley, G.T. Acute biomarkers of traumatic brain injury: relationship between plasma levels of ubiquitin C-terminal hydrolase-L1 and glial fibrillary acidic protein (2014), J. Neurotrauma, 31, 19-25.
[Song 2018] Song, I.K.; Kim, H.J.; Magesh, V.; Lee, K.J. Ubiquitin C-terminal hydrolase-L1 plays a key role in angiogenesis by regulating hydrogen peroxide generated by NADPH oxidase 4 (2018), Biochem. Biophys. Res. Commun., 495, 1567-1572 .
[Bishop 2016] Bishop, P.; Rocca, D.; Henley, J.M. Ubiquitin C-terminal hydrolase L1 (UCH-L1) structure, distribution and roles in brain function and dysfunction (2016), Biochem. J., 473, 2453-2462 .
[Kang 2018] Kang, S.J.; Kim, J.S.; Park, S.M. Ubiquitin C-terminal hydrolase L1 regulates lipid raft-dependent endocytosis (2018), Exp. Neurobiol., 27, 377-386 .
[Wang 2016] Wang, W.; Zou, L.; Zhou, D.; Zhou, Z.; Tang, F.; Xu, Z.; Liu, X. Overexpression of ubiquitin carboxyl terminal hydrolase-L1 enhances multidrug resistance and invasion/metastasis in breast cancer by activating the MAPK/Erk signaling pathway (2016), Mol. Carcinog., 55, 1329-1342 .
[Nan 2016] Nan, L.; Jacko, A.M.; Tan, J.; Wang, D.; Zhao, J.; Kass, D.J.; Ma, H.; Zhao, Y. Ubiquitin carboxyl-terminal hydrolase-L5 promotes TGFbeta-1 signaling by de-ubiquitinating and stabilizing Smad2/Smad3 in pulmonary fibrosis (2016), Sci. Rep., 6, 33116 .
[Sivakumar 2021] Sivakumar, D.; Stein, M. Binding of SARS-CoV covalent non-covalent inhibitors to the SARS-CoV-2 papain-like protease and ovarian tumor domain deubiquitinases (2021), Biomolecules, 11, 802 .